Pathway figure: Proposed biosynthetic pathway of albomycins (1–3)
Paper: The Enzymes Mediating Maturation of the Seryl-tRNA Synthetase Inhibitor SB-217452 during Biosynthesis of Albomycins. Richiro Ushimaru, et al. Angew Chem Int Ed Engl. ;59(9):3558-3562. PMC7138408, S1
Possible Homo sapiens genes, matched automatically to the figure's text: PLP1, C3
